Compound: Hexaflumuron
KEGG compound C18861

## Properties
- Formula: C16H8Cl2F6N2O3
- Exact mass: 459.9816
- Mol weight: 461.14

## Classification
- Pesticides > Pesticides > Insect growth regulators > Chitin synthesis inhibitors

## Cross-references
- CAS: 86479-06-3
- PubChem: 124489533
